EC 3.4.26.2: scytalidoglutamic peptidase

Other names: scytalidocarboxylpeptidase-B; scytalidopepsin-B
Class: Hydrolases (EC 3.-.-.-) > Acting on peptide bonds (peptidases) (EC 3.4.-.-) > Glutamic endopeptidases (EC 3.4.26.-)
Reaction catalysed:
- Hydrolysis of proteins, with a strong preference for Phe or Tyr at position P1 and one of the smaller amino-acids at P1' in the sequence -P3 - P2 - P1 -|-P1'- P2'- P3'-. Cleaves the Tyr(26)-Thr(27) bond in the B chain of oxidized insulin, which is not cleaved by pepsin
Comments:
- The enzyme, isolated from the fungus Scytalidium lignicola and found in several other fungi, has a low pH optimum, being most active at pH 2 with casein as substrate.
- It differs from the EC 3.4.23.1 and EC 3.4.23.2 in being insensitive to inhibition by pepstatin. It also differs from mammalian pepsins in showing a preference for a positively charged residue (Lys or Arg) at the P3 position.
- In addition to the catalytic Glu residue, a Gln residue appears to play an important role in the hydrolytic mechanism.
- A member of peptidase family G01, the "eqolisin" family of glutamic peptidases (G01.0001).
